Organism: Sorangium cellulosum (strain So ce56) (Polyangium cellulosum (strain So ce56))

Sub-pathway: L-arginine from L-ornithine and carbamoyl phosphate
Step 1 of 3: Ornithine carbamoyltransferase, gene argF (sce7158), UniProt A9ERU2, EC 2.1.3.3
  carbamoyl phosphate + L-ornithine = L-citrulline + phosphate + H(+) [RHEA:19513]
  Location: Cytoplasm
  Evidence for the pathway: by sequence model
Step 3 of 3: Argininosuccinate lyase, gene argH (sce1759), UniProt A9FJ48, EC 4.3.2.1
  2-(N(omega)-L-arginino)succinate = fumarate + L-arginine [RHEA:24020]
  Location: Cytoplasm
  Evidence for the pathway: by sequence model

Sub-pathway: N(2)-acetyl-L-ornithine from L-glutamate
Step 2 of 4: Acetylglutamate kinase, gene argB (sce0342), UniProt A9GQU6, EC 2.7.2.8
  N-acetyl-L-glutamate + ATP = N-acetyl-L-glutamyl 5-phosphate + ADP [RHEA:14629]
  Location: Cytoplasm
  Function: Catalyzes the ATP-dependent phosphorylation of N-acetyl-L-glutamate.
  Evidence for the pathway: by sequence model

Pathway: L-arginine biosynthesis (amino-acid biosynthesis) in Sorangium cellulosum (strain So ce56) (Polyangium cellulosum (strain So ce56)).
